Ortholog: two-component system, sensor histidine kinase YesM
KEGG ortholog K07718
Symbol: yesM
EC: 2.7.13.3

Pathways:
Two-component system (map02020)

Functional classification:
KEGG Orthology (KO) > Brite Hierarchies > Protein families: metabolism > Protein kinases
KEGG Orthology (KO) > Brite Hierarchies > Protein families: signaling and cellular processes > Two-component system
Enzymes > 2. Transferases > 2.7  Transferring phosphorus-containing groups > 2.7.13  Protein-histidine kinases > 2.7.13.3  histidine kinase
Protein kinases > Histidine kinases > Other
Two-component system > Other families > YesM-YesN

Genes in model organisms:
Bacillus subtilis subsp. subtilis 168: yesM

Cross-references:
COG: COG2972
GO: 0000155

References:
Kobayashi K et al. Comprehensive DNA microarray analysis of Bacillus subtilis two-component regulatory systems. J Bacteriol 183:7365-70 (2001) doi:10.1128/JB.183.24.7365-7370.2001
